Progesterone
Sparidae, Comparative Toxicogenomics Database, MeSH D011374

Progesterone binds to protein:
- ESR1, ESR2 (PMID 19913605)
